Curated chemical-gene interactions, Comparative Toxicogenomics Database
Organism: Sus scrofa

Interactions in context:
- the compound inhibits the reaction [ENPEP protein results in increased hydrolysis of Aspartame] (PMID 8141778)

Compound: amastatin (MeSH C016977)
